Text mining of the figure suggests these Homo sapiens genes: LRRK2, PINK1, ALPI

Caption: Proposed pathogenic mechanisms of α-syn-related Lewy body formation in PD. The failure of clearance of α-syn and/or acceleration of α-syn aggregation is associated with failure of protein quality control systems, such as ubiquitin-proteasome system (UPS) or lysosomal degradation (e.g., autophagy-lysosomal pathway; ALP). The mitochondrial dysfunction caused by genetic and environmental factors, auto-oxidation of dopamine (Ox-DA) or decreased antioxidant molecules (e.g., DJ-1) produces unfavorable reactive oxygen species (ROS). Overproduction of ROS accelerates α-syn aggregation, and which is accelerated by interaction with Aβ and tau oligomers and vice versa.
Paper: What is the Clinical Significance of Cerebrospinal Fluid Biomarkers in Parkinson's disease? Is the Significance Diagnostic or Prognostic?. Dana Kim, et al. Exp Neurobiol. 2014 Dec;23(4):352-364. PMC4276806, F2
Pathway figure: Proposed pathogenic mechanisms of Alpha-syn-related Lewy body formation in PD
